WDR11 (WD repeat domain 11)
Signalling relations curated in SPIKE. Organism: Homo sapiens.

- Interacts with: GABARAPL1 [PMID 20562859]; TUBB (Y2H) [PMID 16169070]